# MAPK8

Organism: Mus musculus
Source: iPTMnet
Note: the organism is that of the substrates

Substrates (phosphorylation sites) (12):
- Nlrp3 (NLR family, pyrin domain containing 3): S194 (UniProt); PMID 28943315
- Rxra (retinoid X receptor alpha): S265 (UniProt); S61 (UniProt); S75 (UniProt); T87 (UniProt); PMID 10383391
- Lsr (lipolysis stimulated lipoprotein receptor): S308 (UniProt); PMID 17242355
- Sirt1 (sirtuin 1): T522 (UniProt); PMID 20167603
- Nfe2 (nuclear factor, erythroid derived 2): S157 (UniProt); PMID 19966288
- Bcl2 (B cell leukemia/lymphoma 2): S70 (UniProt); PMID 9115213
- Itch (itchy, E3 ubiquitin protein ligase): S199 (UniProt); S232 (UniProt); T222 (UniProt); PMID 16446428
- Jdp2 (Jun dimerization protein 2): T148 (UniProt); PMID 11602244
- Marcksl1 (MARCKS-like 1): S120 (UniProt); T148 (UniProt); T183 (UniProt); PMID 21183079, 15345747
- Rptor (regulatory associated protein of MTOR, complex 1): S863 (UniProt); PMID 19144319
- Pou5f1 (POU domain, class 5, transcription factor 1): S347 (UniProt); PMID 29153991
- Syt4 (synaptotagmin IV): S135 (UniProt); PMID 21183079
